Regulon: HrcA regulon
Species: Cyanothece sp. PCC 8801
Database: RegPrecise 3
Biological process: Heat shock response
Effector: Heat shock
Regulator family: HrcA
Regulator locus tag: PCC8801_0875
Regulog: HrcA - Cyanobacteria
Regulator type: Transcription factor
Regulation mode: repressor
Size: 3 genes in 2 operons
Method: comparative genomics reconstruction; positions are relative to the first gene's start codon

Regulated operons:
Operon groEL2
  Site: TTAGCACTC-(9)-GAGTGCTAA at -199 (score 10.2)
  groEL2 (PCC8801_1190): Heat shock protein 60 family chaperone GroEL
Operon groES-groEL
  Site: TTAGCACTC-(9)-GAGTGCTAA at -82 (score 10.2)
  groES (PCC8801_2855): Heat shock protein 60 family co-chaperone GroES
  groEL (PCC8801_2854): Heat shock protein 60 family chaperone GroEL
